# acyl-CoA thioesterase
KEGG ortholog K10806
Symbol: yciA
EC: 3.1.2.-

[Reactions catalysed]
  Palmitoyl-CoA + H2O <=> CoA + Hexadecanoic acid (R01274)

[Pathways]
  Biosynthesis of unsaturated fatty acids (map01040)

[Functional classification]
  KEGG Orthology (KO) > Brite Hierarchies > Protein families: metabolism > Lipid biosynthesis proteins
  Lipid biosynthesis proteins > Fatty acid synthase > Component type

[Genes in model organisms]
  Escherichia coli K-12 MG1655: yciA
  Pseudomonas aeruginosa PAO1: PA5371

[Cross-references]
  COG: COG1607

[References]
  Postle K and Good RF. A bidirectional rho-independent transcription terminator between the E. coli tonB gene and an opposing gene. Cell 41:577-85 (1985) PMID:2985285
